Organism: Homo sapiens

Ligands in cell-cell communication lists:
Docosahexaenoic acid: listed by MEBOCOST, MetaLinksDB; metabolite receptor; metabolite activation
Myristic acid: listed by MEBOCOST, MetaLinksDB; metabolite receptor; metabolite activation
Oleic acid: listed by MEBOCOST, MetaLinksDB; metabolite receptor; metabolite activation; metabolite binding; score 984
alpha-Linolenic acid: listed by MEBOCOST, MetaLinksDB; metabolite receptor; metabolite activation; metabolite binding; score 346
AGT (Angiotensinogen): listed by NicheNet v1; predicted
AVP (Vasopressin-neurophysin 2-copeptin): listed by NicheNet v1; predicted
CCK (Cholecystokinin): listed by NicheNet v1; predicted
Dodecanoic acid: listed by MetaLinksDB; metabolite binding; score 907
EDN1 (Endothelin-1): listed by NicheNet v1; predicted
EDN2 (Endothelin-2): listed by NicheNet v1; predicted
EDN3 (Endothelin-3): listed by NicheNet v1; predicted
Eicosapentaenoic acid: listed by MetaLinksDB; metabolite binding; score 800; metabolite activation
F2 (Prothrombin): listed by NicheNet v1; predicted
GAST (Gastrin): listed by NicheNet v1; predicted
GCG (Pro-glucagon): listed by NicheNet v1; predicted
GHRL (Appetite-regulating hormone): listed by NicheNet v1; predicted
GNRH1 (Progonadoliberin-1): listed by NicheNet v1; predicted
GRP (Gastrin-releasing peptide): listed by NicheNet v1; predicted
HCRT (Hypocretin neuropeptide precursor): listed by NicheNet v1; predicted
Linoleic acid: listed by MetaLinksDB; metabolite activation; metabolite binding; score 900
Linolenelaidic acid: listed by MetaLinksDB; metabolite binding; score 346
NMB (Neuromedin-B): listed by NicheNet v1; predicted
NPFF (Pro-FMRFamide-related neuropeptide FF): listed by NicheNet v1; predicted
NTS (Neurotensin/neuromedin N): listed by NicheNet v1; predicted
OXT (Oxytocin-neurophysin 1 proprotein): listed by NicheNet v1; predicted
PMCH (Pro-MCH): listed by NicheNet v1; predicted
PROK1 (Prokineticin-1): listed by NicheNet v1; predicted
Palmitic acid: listed by MetaLinksDB; metabolite activation; metabolite binding; score 919
Pentadecanoic acid: listed by MetaLinksDB; metabolite binding; score 900
QRFP (Orexigenic neuropeptide QRFP): listed by NicheNet v1; predicted
SAA1 (Serum amyloid A-1 protein): listed by NicheNet v1; predicted
TRH (Pro-thyrotropin-releasing hormone): listed by NicheNet v1; predicted
UTS2 (Urotensin-2): listed by NicheNet v1; predicted
UTS2B (Urotensin-2B): listed by NicheNet v1; predicted
XCL1 (Lymphotactin): listed by NicheNet v1; predicted
XCL2 (Cytokine SCM-1 beta): listed by NicheNet v1; predicted

Receptor: FFAR1
Protein name: Free fatty acid receptor 1